# D-erythrulose 1-phosphate 3-epimerase
EC 5.1.3.38
Class: Isomerases > Racemases and epimerases > Acting on carbohydrates and derivatives
Systematic name: D-erythrulose-1-phosphate 3-epimerase
Also called: eryC (gene name)

[Reaction]
  D-erythrulose 1-phosphate = L-erythrulose 1-phosphate

[Reactions in KEGG]
  D-Erythrulose 1-phosphate <=> Erythrulose 1-phosphate (R11330)

[Substrates]
  D-erythrulose 1-phosphate

[Products]
  L-erythrulose 1-phosphate

[Comment]
  The enzyme, characterized from the pathogenic bacterium Brucella abortus, which causes brucellosis in livestock, participates in erythritol catabolism.

[Orthologs]
  D-erythrulose 1-phosphate 3-epimerase (eryC, K21909)

[History]
  EC 5.1.3.38 created 2016

[References]
  Barbier T et al. Erythritol feeds the pentose phosphate pathway via three new isomerases leading to D-erythrose-4-phosphate in Brucella. Proc Natl Acad Sci U S A 111:17815-20 (2014) PMID:25453104
